Relations of Homo sapiens LRRN4CL in Comparative Toxicogenomics Database, through Pathway Commons

LRRN4CL is affected by N-methyl-4-phenylpyridinium [PMID 24810058]; Resveratrol [PMID 23557933]; aflatoxin B1 [PMID 27153756]; aristolochic acid A [PMID 33212167]; benzo[a]pyrene [PMID 27901495]; bisphenol A [PMID 27685785, 32156529]; dexamethasone [PMID 25047013]; formaldehyde [PMID 28937961]; methylmercury chloride [PMID 28001369]; paracetamol [PMID 26690555]; rotenone [PMID 29955902]; testosterone [PMID 33359661].